Reaction catalysed:
- (2E,6E,10E,14E)-geranylfarnesyl diphosphate + H2O = sesterfisherol + diphosphate
Rhea reactions: (2E,6E,10E,14E)-geranylfarnesyl diphosphate + H2O = sesterfisherol + diphosphate (RHEA:54068)
Cofactors recorded on its proteins: Mg(2+) (1)
Pathways recorded on its proteins:
- Secondary metabolite biosynthesis; terpenoid biosynthesis (1)

Swiss-Prot proteins (1 in 1 organisms):
- Aspergillus fischeri (strain ATCC 1020 / DSM 3700 / CBS 544.65 / FGSC A1164 / JCM 1740 / NRRL 181 / WB 181) (Neosartorya fischeri): NfSS (A1DN30)

This is EC 4.2.3.176, sesterfisherol synthase.
Class: Lyases (EC 4.-.-.-) > Carbon-oxygen lyases (EC 4.2.-.-) > Acting on phosphates (EC 4.2.3.-)
Comments:
- Isolated from the fungus Neosartorya fischeri.
